Participants:
- 1,2-dihexadecanoyl-sn-glycero-3-phosphate [1,2-dihexadecanoyl-sn-glycerol-3-phosphate(2−)]: CHEBI:72859; formula C35H67O8P, charge -2; SMILES CCCCCCCCCCCCCCCC(=O)OC[C@H](COP(=O)([O-])[O-])OC(=O)CCCCCCCCCCCCCCC
- H2O [water]: CHEBI:15377; formula H2O, charge 0; SMILES O
- 1,2-dihexadecanoyl-sn-glycerol [1,2-dipalmitoyl-sn-glycerol]: CHEBI:82929; formula C35H68O5, charge 0; SMILES CCCCCCCCCCCCCCCC(=O)OC[C@H](CO)OC(=O)CCCCCCCCCCCCCCC
- phosphate [hydrogenphosphate]: CHEBI:43474; formula HO4P, charge -2; SMILES O=P([O-])([O-])O
Reaction SMILES (left to right): CCCCCCCCCCCCCCCC(=O)OC[C@H](COP(=O)([O-])[O-])OC(=O)CCCCCCCCCCCCCCC.[H]O[H]>>CCCCCCCCCCCCCCCC(=O)OC[C@H](CO)OC(=O)CCCCCCCCCCCCCCC.O=P([O-])([O-])O
Status: approved, chemically balanced.

Enzymes curated in Swiss-Prot (20 proteins, 7 organisms):
- Homo sapiens (Human): PLPP1, Phospholipid phosphatase 1 (O14494; physiological direction left-to-right; experimental; PMID:9705349); PLPP3, Phospholipid phosphatase 3 (O14495; physiological direction left-to-right; experimental; PMID:9705349); PLPP2, Phospholipid phosphatase 2 (O43688; physiological direction left-to-right; experimental; PMID:9705349); LPIN1, Phosphatidate phosphatase LPIN1 (Q14693; physiological direction left-to-right; experimental; PMID:20231281); PLPP6, Polyisoprenoid diphosphate/phosphate phosphohydrolase PLPP6 (Q8IY26; physiological direction left-to-right; experimental; PMID:18930839, PMID:20110354)
- Bos taurus (Bovine): PLPP2, Phospholipid phosphatase 2 (Q2HJ61; physiological direction left-to-right; by similarity); PLPP3, Phospholipid phosphatase 3 (Q3SZE3; physiological direction left-to-right; by similarity); PLPP6, Polyisoprenoid diphosphate/phosphate phosphohydrolase PLPP6 (Q58DI5; physiological direction left-to-right; by similarity)
- Cavia porcellus (Guinea pig): PLPP1, Phospholipid phosphatase 1 (O88956; physiological direction left-to-right; by similarity)
- Danio rerio (Zebrafish) (Brachydanio rerio): plpp6, Polyisoprenoid diphosphate/phosphate phosphohydrolase PLPP6 (Q5TZ07; physiological direction left-to-right; by similarity)
- Mus musculus (Mouse): Plpp1, Phospholipid phosphatase 1 (Q61469; physiological direction left-to-right; by similarity); Lpin1, Phosphatidate phosphatase LPIN1 (Q91ZP3; physiological direction left-to-right; by similarity); Plpp3, Phospholipid phosphatase 3 (Q99JY8; physiological direction left-to-right; by similarity); Plpp6, Polyisoprenoid diphosphate/phosphate phosphohydrolase PLPP6 (Q9D4F2; physiological direction left-to-right; by similarity); Plpp2, Phospholipid phosphatase 2 (Q9DAX2; physiological direction left-to-right; by similarity)
- Rattus norvegicus (Rat): Plpp1, Phospholipid phosphatase 1 (O08564; physiological direction left-to-right; by similarity); Plpp3, Phospholipid phosphatase 3 (P97544; physiological direction left-to-right; by similarity); Plpp6, Polyisoprenoid diphosphate/phosphate phosphohydrolase PLPP6 (Q66H88; physiological direction left-to-right; by similarity); Plpp2, Phospholipid phosphatase 2 (Q8K593; physiological direction left-to-right; by similarity)
- Sus scrofa (Pig): PLPP1, Phospholipid phosphatase 1 (P60588; physiological direction left-to-right; by similarity)

Literature: PMID:20231281, PMID:9705349

These participants make up RHEA:43236: 1,2-dihexadecanoyl-sn-glycero-3-phosphate + H2O = 1,2-dihexadecanoyl-sn-glycerol + phosphate
Gene Ontology function: GO:0008195 phosphatidate phosphatase activity
Specific form of: a 1,2-diacyl-sn-glycero-3-phosphate + H2O = a 1,2-diacyl-sn-glycerol + phosphate (RHEA:27429)
